# Lhx1 (LIM homeobox 1)

Organism: Rattus norvegicus
Source: UbiBrowser, known E3 ligase substrates

E3 family: Other

Substrates (1):
- Limk1 (LIM domain kinase 1): PMID 22199232
